Module M35: fatty acid metabolic process
Pseudomonas aeruginosa PAO1, Abasy Atlas

Enriched processes: fatty acid metabolic process (GO:0006631, q = 3.8e-02); positive regulation of catabolic process (GO:0009896, q = 4.7e-02); carnitine catabolic process (GO:0042413, q = 4.7e-02)
Method: natural decomposition of the regulatory network into locally independent modules

Genes:
- PA5384
- PA5388
- cdhB: carnitine dehydrogenase
- cdhC: carnitine dehydrogenase
- cdhR: CdhR family transcriptional regulator
- lcdH: 3-hydroxybutyryl-CoA dehydrogenase
